Comparative Analysis of Carotenoid Profiles and Biosynthetic Gene Expressions among Ten Plum Cultivars
Comparative Analysis of Carotenoid Profiles and Biosynthetic Gene Expressions among Ten Plum Cultivars. Honghong Deng, et al. Plants (Basel). 2023 Jul;12(14):2711. PMC10384633, F1

The current known pathway for carotenoid biosynthesis. Abbreviations: geranylgeranyl diphosphate, GGPP; phytoene synthase, PSY; phytoenede saturase, PDS; ζ-carotene isomerase, Z-ISO; ζ-carotene desaturase, ZDS; carotene isomerase, CRTISO; lycopene ε-cyclase, LCYE; lycopene β-cyclase, LCYB; β-carotene hydroxylase, BCH; ε-hydroxylase, ECH; zeaxanthin epoxidase, ZEP; violaxanthin de-epoxidase, VDE.
